An enzyme

[Reaction]
* 2 Mn(II) + 2 H+ + H2O2 = 2 Mn(III) + 2 H2O

[Reactions in KEGG]
* 2 Manganese(2+) + Hydrogen peroxide + 2 H+ <=> 2 Manganese(3+) + 2 H2O (R00011)

[Substrates]
* Mn(II); H+; H2O2

[Products]
* Mn(III); H2O

Name of this enzyme: manganese peroxidase
EC 1.11.1.13
Class: Oxidoreductases > Acting on a peroxide as acceptor > Peroxidases
Systematic name: Mn(II):hydrogen-peroxide oxidoreductase
Also called: peroxidase-M2; Mn-dependent (NADH-oxidizing) peroxidase

[Comment]
* A hemoprotein. The enzyme from white rot basidiomycetes is involved in the oxidative degradation of lignin. The enzyme oxidizes a bound Mn2+ ion to Mn3+ in the presence of hydrogen peroxide. The product, Mn3+, is released from the active site in the presence of a chelator (mostly oxalate and malate) that stabilizes it against disproportionation to Mn2+ and insoluble Mn4+ [4]. The complexed Mn3+ ion can diffuse into the lignified cell wall, where it oxidizes phenolic components of lignin and other organic substrates [1]. It is inactive with veratryl alcohol or nonphenolic substrates.

[Orthologs]
* manganese peroxidase (mpn, K20205)

[History]
* EC 1.11.1.13 created 1992

[References]
* Glenn JK et al. Mn(II) oxidation is the principal function of the extracellular Mn-peroxidase from Phanerochaete chrysosporium. Arch Biochem Biophys 251:688-96 (1986) PMID:3800395
* Paszczynski A et al. Comparison of ligninase-I and peroxidase-M2 from the white-rot fungus Phanerochaete chrysosporium. Arch Biochem Biophys 244:750-65 (1986) PMID:3080953
* Wariishi H et al. Manganese peroxidase from the basidiomycete Phanerochaete chrysosporium: spectral characterization of the oxidized states and the catalytic cycle. Biochemistry 27:5365-70 (1988) PMID:3167051
* Kuan IC and Tien M. Stimulation of Mn peroxidase activity: a possible role for oxalate in lignin biodegradation. Proc Natl Acad Sci U S A 90:1242-6 (1993) PMID:8433984
